Pathway figure: The EGFR-GEP100-Arf6-AMAP1 Signaling Pathway Specific to Breast Cancer Invasion and Metastasis†
Paper: The EGFR-GEP100-Arf6-AMAP1 Signaling Pathway Specific to Breast Cancer Invasion and Metastasis†. Hisataka Sabe, et al. Traffic. 2009 Aug;10(8):982-993. PMC2721971, F4
Text mining of the figure suggests these Mus musculus genes: Amp2, Egfr, Arf6, Amp1

Caption: Formation and function of invadopodia consist of several steps, I–V, as depicted in this figure. I: Arf6 is activated by GEP100, bound to the ligand-activated EGFR, and resides at or near the plasma membrane (PM). II: GTP-Arf6 then recruits its effector AMAP1, which is associated with several different proteins including cortactin, paxillin, and perhaps also amphiphysin II (Amp II). AMAP1 is also indirectly associated with certain types of integrins, and acts to recruit them to the plasma membrane. III: AMAP1, as well as its accessary proteins, then remodel plasma membrane and cytoskeletal architecture to form membrane protrusions, which contain integrins. IV: Inactivation of Arf6 is thought to precede the onset of the phagocytosis at invadopodia, although this is not yet completely proofed. An ArfGAP responsible for the Arf6 inactivation in invadopodia is not identified. At around the same time, dynamin should be recruited to invadopodia, a recruitment that is presumably mediated by amphyphisin or some equivalent molecules. For the recruitment of dynamin by amphyphisin, amphyphisin needs to release the prebound AMAP1. V: Invadopodia are sites of the phagocytosis of degraded extracellular matrices, which bind to integrins. The Bar domain of AMAP1 is thought to play a crucial role for invagination of the plasma membrane. Dynamin is also an integral component for phagocytosis, which mediates the fission reaction of the endocytic vesicles from the plasma membrane. A cue to start phagocytosis is not yet clarified. Ubiquitination of AMAP1 by Cbl is not described in this figure, for simplification.
